Binding to the picrotoxin site of ionotropic GABA receptors leading to epileptic seizures in adult brain
Adverse outcome pathway 10, AOP-Wiki. Short name: Blocking iGABA receptor ion channel leading to seizures
OECD status: WPHA/WNT Endorsed

Abstract:
This AOP begins with a molecular initiating event (MIE) where a chemical binds to the picrotoxin binding site at or near the central pore of the ionotropic GABA receptor complex causing blockage of the ion channel. As a result, the first key event (KE) is a decrease in inward chloride conductance through the ligand-gated ion channel. This leads to the second KE, a reduction in postsynaptic inhibition, reflected as reduced frequency and amplitude of spontaneous inhibitory postsynaptic current (sIPSC) or abolishment of GABA-induced firing action in GABAergic neuronal membranes. Consequently, the resistance of excitatory neurons to fire is decreased, resulting in the generation of a large excitatory postsynaptic potential (EPSP), i.e., the third KE. The large EPSP is reflected as a spike (rise) of intracellular Ca2+ observed in the affected region, where a large group of excitatory neurons begin firing in an abnormal, excessive, and synchronized manner. Such a giant Ca2+-mediated excitatory firing (depolarization) causes voltage-gated Na+ to open, which results in action potentials. The depolarization is followed by a period of hyper-polarization mediated by Ca2+-dependent K+ channels or GABA-activated Cl− influx. During seizure development, the post-depolarization hyperpolarization becomes smaller, gradually disappears, and is replaced by a depolarization. This characteristic depolarization-shrinking hyperpolarization sequence of events represents the fourth KE known as “paroxysmal depolarizing shift” (PDS), which forms a “seizure focus”. A PDS is, essentially, an indication of epilepsy at the cellular level, which serves as the foci to initiate the adverse outcome at the organismal level of epileptic seizure. The severity of symptoms is often dose- and duration- dependent, while the toxicological symptoms are associated with the type and location of affected iGABARs. Mortality can occur if the individual sustains a prolonged or pronounced convulsion or seizure. Neurotoxicity, of which seizures are an end point, is a regulated outcome for chemicals. This AOP allows for screening chemicals for the potential to cause neurotoxicity through the use of in vitro assays that demonstrate binding to the picrotoxin site, electrophysiological assays demonstrating depolarization of neuronal membranes, or electroencephalography that records electrical activity of the adult brain.

Events in order:
1. Molecular initiating event: Binding at picrotoxin site, iGABAR chloride channel [molecular level]
2. Key event: Reduction, Ionotropic GABA receptor chloride channel conductance [cellular level]
3. Key event: Reduction, Neuronal synaptic inhibition [cellular level]
4. Key event: Generation, Amplified excitatory postsynaptic potential (EPSP) [cellular level]
5. Key event: Occurrence, A paroxysmal depolarizing shift [tissue level]
6. Adverse outcome: Occurrence, Epileptic seizure [individual level]

Causal links:
- Binding at picrotoxin site, iGABAR chloride channel leads to Reduction, Ionotropic GABA receptor chloride channel conductance (adjacent, evidence high, quantitative understanding high)
- Reduction, Ionotropic GABA receptor chloride channel conductance leads to Reduction, Neuronal synaptic inhibition (adjacent, evidence high, quantitative understanding high)
- Reduction, Neuronal synaptic inhibition leads to Generation, Amplified excitatory postsynaptic potential (EPSP) (adjacent, evidence high, quantitative understanding moderate)
- Generation, Amplified excitatory postsynaptic potential (EPSP) leads to Occurrence, A paroxysmal depolarizing shift (adjacent, evidence moderate, quantitative understanding moderate)
- Occurrence, A paroxysmal depolarizing shift leads to Occurrence, Epileptic seizure (adjacent, evidence high, quantitative understanding moderate)

Prototypical stressors: Picrotoxin (CAS 124-87-8); Lindane (CAS 58-89-9); Dieldrin (CAS 60-57-1); Heptachlor (CAS 76-44-8); Endosulfan (CAS 115-29-7); RDX; Fipronil (CAS 120068-37-3)

Taxa (evidence): human (high), mouse (high), rat (high), bobwhite quail (high), zebrafish (moderate)
Life stages: Adults (high)
Sex: Male (high), Female (high)

Background:
Ionotropic GABA receptors (iGABARs) are ligand-gated ion channels which play important functional roles in the nervous system. As the major player in inhibitory neurotransmission, iGABARs are widely distributed in both vertebrates and invertebrates (McGonigle and Lummis 2010; Garcia-Reyero et al. 2011). In vertebrates, the iGABAR includes two subclasses of fast-responding ion channels, GABAA receptor (GABAA-R) and GABAC receptor (GABAC-R). Invertebrate iGABARs do not readily fit the vertebrate GABAA/GABAC receptor categories (Sieghart 1995). The majority of insect iGABARs are distinguished from vertebrate GABAA receptors by their insensitivity to bicuculline and differ from GABAC-Rs in that they are subject to allosteric modulation, albeit weakly, by benzodiazepines and barbiturates (Hosie et al. 1997).
Chemical interactions with iGABARs can cause a variety of pharmacological and neurotoxicological effects depending on the location of the active or allosteric site affected. Three distinct types of interactions at binding sites on iGABARs can antagonize the postsynaptic inhibitory functions of GABA and lead to epileptic seizures and death. These three types of interactions correspond to three AOPs (Gong et al. 2015). One of the three types of interaction is non-competitive channel blocking at the picrotoxin convulsant site located inside of the iGABAR pore that spans neuronal cell membranes, which is the MIE described in the current AOP. The other two types of interactions are negative modulation at allosteric sites and competitive binding at the active orthosteric sites (MIEs to be developed in the future).
It is worth noting that there exist another class of GABA receptors called metabotropic G-protein-coupled receptors (mGABAR) or GABAB receptors. This AOP is not applicable to GABAB receptors because they mediate slow and sustained inhibitory responses to GABA and are involved in absence epilepsy (Han et al. 2012).

Evidence for chemical initiation (Binding at picrotoxin site, iGABAR chloride channel):
Chemicals non-competitively bind at or near the central pore of the receptor complex (e.g., the picrotoxin site) and directly block chloride conductance through the ion channel (Kalueff 2007). It has been postulated that they fit a single "big picrotoxin binding pocket" in the chloride channel lumen lined by five TM2 segments (Kalueff 2007; Olsen 2006). This hypothesis was examined with the β3 homopentamer by mutagenesis, pore structure studies, ligand binding, and molecular modeling (Chen et al. 2006). Results suggest that they fit the 2' to 9' pore region forming hydrogen bonds with the T6' hydroxyl and hydrophobic interactions with A2', T6', and L9' alkyl substituents, thereby blocking the channel. More computational evidence can be found in Sander et al. (2011), Carpenter et al. (2013) and Zheng et al. (2014).

Regulatory relevance (Occurrence, Epileptic seizure):
As a neurotoxicity endpoint, information with regard to the seizure or epilepsy is often used by regulators such as EPA, FDA and DHS for human and environmental health assessment and regulation of chemicals, drugs and other materials. For instance, the Office of Pesticide Programs (OPP) in US EPA, regulates, monitors and investigates the use of all pesticides in accordance with the Federal Insecticide, Fungicide, and Rodenticide Act (FIFRA) (https://www.epa.gov/laws-regulations/summary-federal-insecticide-fungicide-and-rodenticide-act). Many pesticides like fipronil target the iGABAR causing seizure and mortality. Another example is the regulatory actions of US FDA to ensure drug safety (see https://www.fda.gov/Drugs/DrugSafety/ucm436494.htm).

Overall assessment:
Biological plausibility
The biological mechanisms underlying epilepsy (defined as a disorder of the central nervous system characterized by recurrent seizures unprovoked by an acute systemic or neurologic insult) have been investigated for more than six decades and are well understood except for a few intermediate details (Bromfield et al. 2006; Lomen-Hoerth and Messing 2010). As one of the cellular mechanisms of action, blocking postsynaptic GABA-mediated inhibition can lead to epileptic seizure (Dichter and Ayala 1987; Gong et al. 2015). It has been extensively documented that non-competitive ion channel blockers such as picrotoxin, lindane, α-endosulfan and fipronil act through binding to iGABARs (Chen et al. 2006; Casida and Durkin 2015). Despite large structural diversity, it has been postulated that these blockers fit a single binding site in the chloride channel lumen lined by five TM2 (TransMembrane domain 2) segments, which was supported in the β3 homopentamer by mutagenesis, pore structure studies, ligand binding, and molecular modeling (Chen et al. 2006; Casida and Durkin 2015). The downstream cascading key events of this AOP have also been reviewed in multiple publications (e.g., Dichter and Ayala 1987; Bromfield et al. 2006; Lomen-Hoerth and Messing 2010). Based on the extensive evidence supporting the MIE, KEs and the AO, there is a high likelihood and certainty that such GABA antagonists as non-competitive channel blockers produce seizures in both invertebrates and vertebrates that possess GABAergic inhibitory neurotransmission in central nervous systems (Treiman 2001; Raymond-Delpech et al. 2005).
Concordance of dose-response relationships
Numerous pharmacological studies have reported quantitative dose-response relationships between the dose of non-competitive antagonists and the recorded electrophysiological response of epileptic seizures. See examples for picrotoxin (Newland and Cull-Candy 1992; Ikeda 1998; Stilwell et al. 2006), RDX (Williams et al. 2011) and dieldrin (Babot et al. 2007; Ikeda 1998).
Temporal concordance among the key events and the adverse outcome
Given that the basic mechanism of neuronal excitability is the action potential, a hyperexcitable state can result from many causes including decreased inhibitory neurotransmission (KE2). Moreover, action potentials occur due to depolarization of the neuronal membrane, with membrane depolarization propagating down the axon to induce neurotransmitter release at the axon terminal. The action potential occurs in an all-or-none fashion as a result of local changes in membrane potential brought about by net positive inward ion fluxes. Membrane potential thus varies with the activation of ligand-gated channels, whose conductance is affected by binding to neurotransmitters. For instance, the conductance is decreased (KE1) due to the binding at allosteric sites in the chloride channel of iGABAR by non-competitive blockers (MIE).
Seizure initiation: The hypersynchronous discharges that occur during a seizure may begin in a very discrete region of the cortex and then spread to neighboring regions. Seizure initiation is characterized by two concurrent events: 1) high-frequency bursts of action potentials, and 2) hypersynchronization of a neuronal population. The synchronized bursts from a sufficient number of neurons result in a so-called spike discharge on the EEG (electroencephalogram), i.e., amplified excitatory postsynaptic potential (KE3). At the level of single neurons, epileptiform activity consists of sustained neuronal depolarization resulting in a burst of action potentials, a plateau-like depolarization associated with completion of the action potential burst, and then a rapid repolarization followed by hyperpolarization. This sequence is called the paroxysmal depolarizing shift (KE4).
Seizure propagation (AO), the process by which a partial seizure spreads within the brain, occurs when there is sufficient activation to recruit surrounding neurons. This leads to a loss of surround inhibition and spread of seizure activity into contiguous areas via local cortical connections, and to more distant areas via long association pathways such as the corpus callosum. The propagation of bursting activity is normally prevented by intact hyperpolarization and a region of surrounding inhibition created by inhibitory neurons. With sufficient activation there is a recruitment of surrounding neurons via a number of mechanisms. The above description is excerpted and summarized from Bromfield et al. (2006).
Strength, consistency, and specificity of association of adverse effect and initiating event
Drug- or chemical-induced focal or generalized seizures are not limited to any specific group of chemical structures, neuroreceptors or taxonomy. This AOP addresses a specific group of chemicals that are capable of binding to the picrotoxin convulsant site of iGABARs, leading to epileptic seizures. Literature evidence strongly and consistently supports such a forward association, i.e., binding to the picrotoxin site leads to epileptic seizures (see reviews Gong et al. 2015; Bromfield et al. 2006; Raymond-Delpech et al. 2005; Treiman 2001; Dichter and Ayala 1987). For instance, dose- and time-dependent correlations between picrotoxin site binding by chlorinated pesticides and convulsions were observed in mice (Cole and Casida 1986), whereas poisoning with the organochlorine insecticide endosulfan caused seizure, status epilepticus, or refractory status epilepticus in humans (Durukan et al. 2009; Moon et al. 2017; Moses and Peter 2010; Parbhu et al. 2009; Roberts et al. 2004), and eventually led to the death of a farmer (Roberts et al. 2004) and a toddler (Parbhu et al. 2009).
Uncertainties, inconsistencies, and data gaps
No inconsistencies have been reported so far, though some uncertainties and data gaps do exist. For instance, the process by which seizures typically end, usually after seconds or minutes, and what underlies the failure of this spontaneous seizure termination in the life-threatening condition known as status epilepticus are less well understood (Bromfield et al. 2006). The spread of epileptic activity throughout the brain, the development of primary generalized epilepsy, the existence of “gating", mechanisms in specific anatomic locations, and the extrapolation of hypotheses derived from simple models of focal epilepsy to explain more complex forms of epilepsies observed in human and other animals, all are also not yet fully understood (Dichter and Ayala 1987). The remarkable plasticity of GABAergic neurons and iGABARs (e.g., iGABAR regulation by phosphorylation, and expression of potassium chloride cotransporters (KCCs) or sodium dependent anion exchangers (NDAE)) in response to insults and injury constitutes additional complexity and creates another layer of uncertainties in the emergence of epileptic seizures (Ben-Ari 2006; Galanopoulou 2008; Scharfman and Brooks-Kayal 2014).

Domain of applicability:
This AOP is applicable to all vertebrates and invertebrates possessing iGABARs, without restrictions pertaining to sex and taxonomy. This AOP may not be applicable to young animals during their embryonic and early developmental stages when GABA acts as an excitatory neurotransmitter due to increased intracellular Clˉ concentration in immature or developing neurons (Taketo and Yoshioka 2000; Galanopoulou 2008; Ben-Ari 2006). A key feature of the immature type function of GABAA receptors is the depolarizing signaling, attributed to the inability of young neurons to maintain low intracellular chloride. The regulation of GABAergic switch is different in neurons with depolarizing vs hyperpolarizing GABAergic signaling. In mature neurons, recurrent and prolonged seizures may trigger a pathological reemergence of immature features of GABAA receptors, which compromises the efficacy of GABA-mediated inhibition. In immature neurons with depolarizing GABAergic signaling, the physiological and pathological regulation of this system is completely different, possibly contributing to the different outcomes of early life seizures (Galanopoulou 2008).

Essentiality of the key events:
The MIE, four key events and resulted adverse outcome listed for this AOP are all essential based on current knowledge and understanding of the structure, pharmacology, localization, classification of ionotropic GABA receptors (e.g., GABAA receptors) (Olsen 2015; Olsen and Sieghart 2009), the basic neurophysiology, neurochemistry and cellular mechanisms underlying epilepsies (Dichter and Ayala 1987; Bromfield et al. 2006), and the pathophysiology of seizures (Lomen-Hoerth and Messing 2010).

Weight of evidence:
A novel subject matter expertise driven approach was developed for weight of evidence (WoE) assessment (Collier et al. 2016). This approach, tailored toward the needs of AOPs and in compliance with the AOP Users' Handbook (OECD 2017), was based on criteria and metrics related to data quality and causality (i.e., the strength of causal linkage between key events). The methodology consists of three main steps: (1) assembling evidence (preparing the AOP), (2) weighting evidence (criteria weighting and scoring), and (3) weighting the body of evidence (aggregating lines of evidence). We adopted the General Assessment Factors (GAF) established by the US EPA as the criteria for data quality evaluation, and a set of five criteria known as Bradford Hill criteria to measure the strength of causal linkages (see Table below). The numerical scoring scale corresponds to the descriptive scoring scale recommended in the Users' Handbook as follows: 4 or 5 is equivalent to High, 3 is equivalent to Moderate, and 1 or 2 is equivalent to Low. Detailed description on, supporting evidence for and quantitative understanding of each KE/KER can be found by clicking the link on each KE/KER above.
The authors of Collier et al. (2016), who served as the developers for several AOPs (including this one), represented subject matter experts, and they applied their expertise and best professional judgment to assign weights to the criteria and scores to each line of evidence. Final criteria scoring represented the consensus scores agreed upon after debates among the authors. For example, the MIE has been intensively reviewed where numerous documented studies provided supporting evidence. Hence, the MIE received high scores for all five GAF criteria. However, the Bradford Hill criteria connecting KE2-->KE3 and KE3-->KE4 received relatively lower scores because there still exist knowledge gaps in the spread of epileptic activity throughout the normal CNS and the mechanism underlying the generalized epilepsies. The following table shows the results of our WoE assessment (note that scores may be inexact due to rounding).

Quantitative considerations:
Many studies have reported quantitative relationships between chemicals such as drugs and pesticides and electrophysiological response. For instance, long-term exposure of primary cerebellar granule cell cultures to 3 µM dieldrin reduced the GABAA receptor function to 55% of control, as measured by the GABA-induced 36Cl- uptake (Babot et al. 2007). Juarez et al. (2013) observed that picrotoxin exerted concentration-dependent and reversible inhibition of GABA-induced membrane currents in primary cultured neurons obtained from the guinea-pig small intestine. The stepwise qualitative relationships between consecutive events (MIE, KEs and AO) are well established but quantitative ones are rarely documented.

Potential applications:
This AOP can be used to establish the mode of neurotoxicological actions for chemicals capable of binding to the picrotoxin convulsant site of iGABARs. It can also be applied to risk assessment where AOP can assist in predictive modeling of chemical toxicity. Chemicals acting through this AOP can be distinguished from neurotoxicants acting on other types of iGABAR sites (e.g., orthosteric or allosteric binding sites) or other types of neuroreceptors (e.g., ardrenergic, dopaminergic, glutaminergic, cholinergic and serotonergic receptors). More information relevant to this topic can be found in Gong et al. (2015).

References:
Babot Z, Vilaro M T, Sunol C. (2007) Long-term exposure to dieldrin reduces gamma-aminobutyric acid type A and N-methyl-D-aspartate receptor function in primary cultures of mouse cerebellar granule cells. J Neurosci Res, 85(16):3687-3695.
Ben-Ari Y. (2006) Seizures beget seizures: the quest for GABA as a key player. Crit Rev Neurobiol. 18(1-2):135-44.
Bromfield EB, Cavazos JE, Sirven JI. (2006) Chapter 1, Basic Mechanisms Underlying Seizures and Epilepsy. In: An Introduction to Epilepsy [Internet]. West Hartford (CT): American Epilepsy Society; Available from: http://www.ncbi.nlm.nih.gov/books/NBK2510/.
Casida JE, Durkin KA. (2015) Novel GABA receptor pesticide targets. Pesticide Biochem Physiol. 121:22-30.
Chen L, Durkin KA, Casida J. (2006) Structural model for gamma-aminobutyric acid receptor noncompetitive antagonist binding: widely diverse structures fit the same site. Proc Natl Acad Sci USA. 103(13):5185-5190.
Cole LM, Casida JE. (1986) Polychlorocycloalkane insecticide-induced convulsions in mice in relation to disruption of the GABA-regulated chloride ionophore. Life Sci. 39 (20):1855-62.
Collier ZA, Gust KA, Gonzalez-Morales B, Gong P, Wilbanks MS, Linkov I, Perkins EJ. (2016) A weight of evidence assessment approach for adverse outcome pathways. Regul Toxicol Pharmacol. 75:46-57.
Dichter MA, Ayala GF. (1987) Cellular mechanisms of epilepsy: A status report. Science 237: 157-164.
Durukan P, Ozdemir C, Coskun R, Ikizceli I, Esmaoglu A, Kurtoglu S, Guven M. (2009) Experiences with endosulfan mass poisoning in rural areas. Eur J Emerg Med. 16(1):53-6.
Galanopoulou AS. (2008) GABAA Receptors in Normal Development and Seizures: Friends or Foes? Curr Neuropharmacol. 6(1): 1–20.
Garcia-Reyero N, Habib T, Pirooznia M, Gust KA, Gong P, Warner C, Wilbanks M, Perkins E. (2011) Conserved toxic responses across divergent phylogenetic lineages: a meta-analysis of the neurotoxic effects of RDX among multiple species using toxicogenomics. Ecotoxicology. 20(3):580-94.
Gong P, Hong H, Perkins EJ. (2015) Ionotropic GABA receptor antagonism-induced adverse outcome pathways for potential neurotoxicity biomarkers. Biomarkers in Medicine 9(11):1225-39.
Han HA, Cortez MA, Snead OC III. 2012. GABAB Receptor and Absence Epilepsy. In: Noebels JL, Avoli M, Rogawski MA, et al., editors. Jasper's Basic Mechanisms of the Epilepsies [Internet]. 4th edition. Bethesda (MD): National Center for Biotechnology Information (US); 2012. Available from: https://www.ncbi.nlm.nih.gov/books/NBK98192/.
Hosie AM, Aronstein K, Sattelle DB, ffrench-Constant RH. (1997) Molecular biology of insect neuronal GABA receptors. Trends Neurosci. 20(12): 578-583.
Ikeda T, Nagata K, Shono T, Narahashi T. (1998) Dieldrin and picrotoxinin modulation of GABA(A) receptor single channels. Neuroreport 9(14):3189-3195.
Juarez EH, Ochoa-Cortes F, Miranda-Morales M, Espinosa-Luna R, Montano L M, Barajas-Lopez C. (2013) Selectivity of antagonists for the Cys-loop native receptors for ACh, 5-HT and GABA in guinea-pig myenteric neurons. Auton Autacoid Pharmacol, 34(1-2):1-8.
Lomen-Hoerth C, Messing RO. (2010) Chapter 7: Nervous system disorders. In: Stephen J. McPhee, and Gary D. Hammer (Eds), Pathophysiology of disease: an introduction to clinical medicine (6th Edition). New York: McGraw-Hill Medical. ISBN 9780071621670.
McGonigle I, Lummis SC. (2010) Molecular characterization of agonists that bind to an insect GABA receptor. Biochemistry. 49(13):2897-902.
Moon JM, Chun BJ, Lee SD. (2017) In-hospital outcomes and delayed neurologic sequelae of seizure-related endosulfan poisoning. Seizure. 51:43-49.
Moses V, Peter JV. (2010) Acute intentional toxicity: endosulfan and other organochlorines. Clin Toxicol (Phila). 48(6):539-44.
Newland CF, Cull-Candy SG. (1992) On the mechanism of action of picrotoxin on GABA receptor channels in dissociated sympathetic neurones of the rat. J Physiol, 447: 191–213.
OECD. (2017) Users' Handbook Supplement to the Guidance Document for Developing and Assessing AOPs. OECD Environment Directorate, Environment, Health and Safety Division, Series on Testing & Assessment No. 233, Series on Adverse Outcome Pathways No. 1, ENV/JM/MONO(2016)12, Paris, France.
Olsen RW. (2015) Allosteric ligands and their binding sites define γ-aminobutyric acid (GABA) type A receptor subtypes. Adv Pharmacol. 73:167-202.
Olsen RW, Sieghart W. (2009) GABA A receptors: subtypes provide diversity of function and pharmacology. Neuropharmacology. 56(1):141-8.
Parbhu B, Rodgers G, Sullivan JE. (2009) Death in a toddler following endosulfan ingestion. Clin Toxicol (Phila). 47(9):899-901.
Raymond-Delpech V, Matsuda K, Sattelle BM, Rauh JJ, Sattelle DB. (2005) Ion channels: molecular targets of neuroactive insecticides. Invert Neurosci, 5(3-4):119-133.
Roberts DM, Dissanayake W, Sheriff MHR, Eddleston M. (2004) Refractory status epilepticus following self-poisoning with the organochlorine pesticide endosulfan. J Clinical Neurosci. 11(7): 760-2.
Scharfman HE, Brooks-Kayal AR. (2014) Is Plasticity of GABAergic Mechanisms Relevant to Epileptogenesis? In: Scharfman HE and Buckmaster PS (eds.), Issues in Clinical Epileptology: A View from the Bench, Advances in Experimental Medicine and Biology 813, pp.133-150.
Sieghart W.(1995) Structure and pharmacology of gamma-aminobutyric acid A receptor subtypes. Pharmacol.Rev. 47(2):181-234
Stilwell GE, Saraswati S, Littleton JT, Chouinard SW. (2006) Development of a Drosophila seizure model for in vivo high-throughput drug screening. Eur J Neurosci, 24(8):2211-22.
Taketo M, Yoshioka T (2000) Developmental change of GABA(A) receptor-mediated current in rat hippocampus. Neuroscience 96(3):507-514.
Treiman DM. (2001) GABAergic mechanisms in epilepsy. Epilepsia, 42(Suppl. 3):8–12.
Williams LR, Aroniadou-Anderjaska V, Qashu F, Finne H, Pidoplichko V, Bannon D I et al. (2011) RDX binds to the GABA(A) receptor-convulsant site and blocks GABA(A) receptor-mediated currents in the amygdala: a mechanism for RDX-induced seizures. Environ Health Perspect, 119(3):357-363.